Ortholog: E3 ubiquitin-protein ligase RNF167
KEGG ortholog K15706
Symbol: RNF167
EC: 2.3.2.27

Genes in model organisms:
- Homo sapiens (human): RNF167
- Mus musculus (house mouse): Rnf167
- Rattus norvegicus (rat): Rnf167
